Kluyveromyces_marxianus-GEM: Carbon fixation in photosynthetic organisms
Organism: Kluyveromyces marxianus
3 reactions and 4 genes.

1. D-Fructose 6-phosphate:D-glyceraldehyde-3-phosphate glycolaldehyde transferase, EC 2.2.1.1
   D-fructose 6-phosphate + D-glyceraldehyde 3-phosphate <=> D-erythrose 4-phosphate + D-xylulose 5-phosphate  (cytoplasm)
   Genes: TKL1

2. Sedoheptulose 1,7-bisphosphate D-glyceraldehyde-3-phosphate-lyase, EC 4.1.2.13
   D-erythrose 4-phosphate + dihydroxyacetone phosphate => sedoheptulose 1,7-bisphosphate  (cytoplasm)
   Genes: FBA1

3. Sedoheptulose 1,7-bisphosphate 1-phosphohydrolase, EC 3.1.3.11, 3.1.3.37
   H2O + sedoheptulose 1,7-bisphosphate => phosphate + sedoheptulose 7-phosphate  (cytoplasm)
   Genes: FBP1 or SHB17